Ortholog: mitogen-activated protein kinase 4/6
KEGG ortholog K06855
Symbol: MAPK4_6
EC: 2.7.11.24

Pathways:
* IL-17 signaling pathway (map04657)

Functional classification:
* KEGG Orthology (KO) > Brite Hierarchies > Protein families: metabolism > Protein kinases
* Enzymes > 2. Transferases > 2.7  Transferring phosphorus-containing groups > 2.7.11  Protein-serine/threonine kinases > 2.7.11.24  mitogen-activated protein kinase
* Protein kinases > Serine/threonine kinases: CMGC group > MAPK family [OT]

Genes in model organisms:
* Homo sapiens (human): MAPK4, MAPK6
* Mus musculus (house mouse): Mapk4, Mapk6
* Rattus norvegicus (rat): Mapk4, Mapk6
* Danio rerio (zebrafish): mapk4, mapk6

Cross-references:
* GO: 0004707

References:
* Gonzalez FA et al. Heterogeneous expression of four MAP kinase isoforms in human tissues. FEBS Lett 304:170-8 (1992) PMID:1319925
